EC 2.7.4.9: dTMP kinase (BRENDA) (part 2 of 6)
Reaction: ATP + dTMP = ADP + dTDP

Lavie, A.; Konrad, M. Structural requirements for efficient phosphorylation of nucleotide analogs by human thymidylate kinase (2004), Mini Rev. Med. Chem., 4, 351-359.
Organisms: Homo sapiens
Natural substrates and products: ATP + dTMP -> ADP + dTDP (involved in TTP metabolism, required for the activation of clinically relevant thymidine analogs such as anti-HIV and anti-cancer prodrugs)
Substrates and products: ATP + dTMP -> ADP + dTDP
Application: drug development (potential targets for the development of antiviral and cancer therapies)

Munier-Lehmann, H.; Pochet, S.; Dugue, L.; Dutruel, O.; Labesse, G.; Douget, D. Design of Mycobacterium tuberculosis thymidine monophosphate kinase inhibitors (2003), Nucleosides Nucleotides Nucleic Acids, 22, 801-804.
Organisms: Mycobacterium tuberculosis
Natural substrates and products: ATP + dTMP -> ADP + dTDP (involved in dTTP metabolism, essential for cell proliferation)
Substrates and products: ATP + dTMP -> ADP + dTDP
Inhibitors (-): 2'-deoxy-5-(hydroxymethyl)uridine; 2'-deoxy-5-(trifluoromethyl)uridine; 2'-deoxy-5-ethyluridine; 2'-deoxy-5-fluorouridine; 2'-deoxy-5-hydroxyuridine; 2'-deoxyuridine; 3'-azido-2',3'-dideoxyuridine; 3'-azido-3'-deoxythymidine; 3'-azido-5-bromo-2',3'-dideoxyuridine; 3'-azido-5-chloro-2',3'-dideoxyuridine; 5'-amino-5'-deoxythymidine; 5'-azido-5'-deoxythymidine; 5'-deoxy-5'-(methylamino)thymidine; 5'-Deoxythymidine; 5'-O-methylthymidine; 5-bromo-2'-deoxyuridine; 5-chloro-2'-deoxyuridine; 5-iodo-2'-deoxyuridine; 5-[(E)-2-bromoethenyl]-2'-deoxyuridine; thymidine
Ki: 0.004 mM for 5'-Deoxythymidine; 0.005 mM for 5-bromo-2'-deoxyuridine; 0.0073 mM for 5'-azido-5'-deoxythymidine; 0.01 mM for 5-chloro-2'-deoxyuridine; 0.0105 mM for 3'-azido-5-bromo-2',3'-dideoxyuridine; 0.012 mM for 5'-amino-5'-deoxythymidine; 0.013 mM for 5'-deoxy-5'-(methylamino)thymidine; 0.016 mM for 3'-azido-5-chloro-2',3'-dideoxyuridine; 0.027 mM for thymidine; 0.028 mM for 3'-azido-3'-deoxythymidine; 0.033 mM for 5-iodo-2'-deoxyuridine; 0.071 mM for 5'-O-methylthymidine; 0.212 mM for 2'-deoxy-5-fluorouridine; 0.27 mM for 2'-deoxy-5-hydroxyuridine; 0.625 mM for 5-[(E)-2-bromoethenyl]-2'-deoxyuridine; 0.81 mM for 3'-azido-2',3'-dideoxyuridine; 0.82 mM for 2'-deoxy-5-(hydroxymethyl)uridine; 1.02 mM for 2'-deoxyuridine; 1.14 mM for 2'-deoxy-5-ethyluridine
Names used: TMPK

Gardberg, A.; Shuvalova, L.; Monnerjahn, C.; Konrad, M.; Lavie, A. Structural basis for the dual thymidine and thymidylate kinase activity of herpes thymidine kinases (2003), Structure, 11, 1265-1277.
Organisms: Equid alphaherpesvirus 4, Herpes simplex virus
Protein: virus type 4 [Equid alphaherpesvirus 4]; virus type 1 [Herpes simplex virus]
Natural substrates and products: ATP + thymidine -> ADP + TMP [Herpes simplex virus, Equid alphaherpesvirus 4]; ATP + TMP -> ADP + TDP [Herpes simplex virus, Equid alphaherpesvirus 4]; multifunctional enzyme which also phosphorylates pyrimidine nucleosides, pyrimidine nucleoside monophosphates, and several nucleoside analogues [Herpes simplex virus, Equid alphaherpesvirus 4]
Subunits: dimer (2 * 36500, calculated from the deduced amino acid sequence, crystal structure analysis) [Equid alphaherpesvirus 4]
Molecular weight: 36500 Da (2 * 36500, calculated from the deduced amino acid sequence, crystal structure analysis) [Equid alphaherpesvirus 4]
Crystal structure: hanging drop vapor diffusion method [Equid alphaherpesvirus 4]
Cloning: full length and truncated enzyme lacking the first 22 amino acids expressed in Escherichia coli BL21 C41 (DE3) [Equid alphaherpesvirus 4]
Purification: truncated recombinant enzyme, full length enzyme could not be crystallized [Equid alphaherpesvirus 4]

Van Daele, I.; Munier-Lehmann, H.; Hendrickx, P.M.; Marchal, G.; Chavarot, P.; Froeyen, M.; Qing, L.; Martins, J.C.; Van Calenbergh, S. Synthesis and biological evaluation of bicyclic nucleosides as inhibitors of M. tuberculosis thymidylate kinase (2006), ChemMedChem, 1, 1081-1090.
Organisms: Mycobacterium tuberculosis, Mycobacterium tuberculosis variant bovis
Protein: BCG [Mycobacterium tuberculosis variant bovis]
Natural substrates and products: dTMP + ATP -> dTDP + ADP (TMPK catalyzes the conversion of dTMP to dTDP, using ATP as its preferred phosphoryl donor. Part of the biosynthetic pathway for deoxythymidine triphosphate (dTTP).) [Mycobacterium tuberculosis variant bovis]
Inhibitors (-): 1-(3-amino-3-deoxy-2-O,3-N-(thiocarbonyl)-beta-D-ribofuranosyl)thymine (IC99: 500 microg/ml) [Mycobacterium tuberculosis variant bovis]; 1-(3-aminomethyl-3,5-dideoxy-2-O,6-N-(thiocarbonyl)-beta-D-ribofuranosyl)thymine (IC99: 100 microg/ml) [Mycobacterium tuberculosis variant bovis]; 1-[3-aminomethyl-3,5-dideoxy-2-O,6-N-(thiocarbonyl)-beta-D-ribofuranosyl]thymine [Mycobacterium tuberculosis]
Ki: 0.0023 mM for 1-[3-aminomethyl-3,5-dideoxy-2-O,6-N-(thiocarbonyl)-beta-D-ribofuranosyl]thymine [Mycobacterium tuberculosis]; 0.0023 mM for 1-(3-aminomethyl-3,5-dideoxy-2-O,6-N-(thiocarbonyl)-beta-D-ribofuranosyl)thymine [Mycobacterium tuberculosis variant bovis]; 0.008 mM for 1-(3-amino-3-deoxy-2-O,3-N-(thiocarbonyl)-beta-D-ribofuranosyl)thymine [Mycobacterium tuberculosis variant bovis]
Application: Mycobacterium tuberculosis thymidine monophosphate kinase (TMPKmt) recently emerged as a potentially attractive target for the design of a novel class of antituberculosis agents. [Mycobacterium tuberculosis variant bovis]
Names used: thymidylate kinase [Mycobacterium tuberculosis, Mycobacterium tuberculosis variant bovis]; TMPKmt [Mycobacterium tuberculosis, Mycobacterium tuberculosis variant bovis]

Alexandre, J.A.; Roy, B.; Topalis, D.; Pochet, S.; Perigaud, C.; Deville-Bonne, D. Enantioselectivity of human AMP, dTMP and UMP-CMP kinases (2007), Nucleic Acids Res., 35, 4895-4904.
Organisms: Homo sapiens
Protein: DTYMK (P23919)
Natural substrates and products: L-dTMP + ATP -> L-dTDP + ADP
Substrates and products: D-dTMP + ATP -> D-dTDP + ADP
KM: 0.02 mM for D-dTMP; 0.38 mM for L-dTMP
Names used: dTMP kinases; human thymidine monophosphate kinase (hTMPK); thymidylate kinase

Kotaka, M.; Dhaliwal, B.; Ren, J.; Nichols, C.E.; Angell, R.; Lockyer, M.; Hawkins, A.R.; Stammers, D.K. Structures of S. aureus thymidylate kinase reveal an atypical active site configuration and an intermediate conformational state upon substrate binding (2006), Protein Sci., 15, 774-784.
Organisms: Staphylococcus aureus
Natural substrates and products: thymidine monophosphate + ATP -> thymidine diphosphate + ADP (Thymidylate kinase (TMK) (E.C. 2.7.4.9) is a member of the NMP kinase family and catalyzes the phosphoryl transfer from the preferred phosphoryl donor, ATP, to thymidine monophosphate (TMP), yielding thymidine diphosphate (TDP). The TMK reaction is positioned at the junction of the de novo and salvage pathway of thymidine triphosphate (dTTP) synthesis, with TMK being the last specific enzyme for dTTP synthesis.)
Crystal structure: For the His-tagged SaTMK crystals, data is collected on beamline ID 14.1 at the ESRF (Grenoble, France).; The data for the untagged SaTMK crystals is collected using Cu Ka radiation from a Rigaku MicroMax 007 generator equipped with aMAR345 image plate.
Cloning: expression in Escherichia coli
Purification: Zn2+ charched sepharose column, hydroxyapalite column
Names used: S. aureus thymidylate kinase

Gasse, C.; Douguet, D.; Huteau, V.; Marchal, G.; Munier-Lehmann, H.; Pochet, S. Substituted benzyl-pyrimidines targeting thymidine monophosphate kinase of Mycobacterium tuberculosis: synthesis and in vitro anti-mycobacterial activity (2008), Bioorg. Med. Chem., 16, 6075-6085.
Organisms: Homo sapiens, Mycobacterium tuberculosis
Inhibitors (-): (3E)-4-[4-[(5-methyl-2,4-dioxo-3,4-dihydropyrimidin-1(2H)-yl)methyl]phenyl]but-3-enoic acid (comparison with inhibition of Mycobacterium tuberculosis enzyme) [Homo sapiens]; (3E)-4-[4-[(5-methyl-2,4-dioxo-3,4-dihydropyrimidin-1(2H)-yl)methyl]phenyl]but-3-enoic acid (comparison with inhibition of human enzyme) [Mycobacterium tuberculosis]; 1-(4-bromobenzyl)-5-methylpyrimidine-2,4(1H,3H)-dione (comparison with inhibition of human enzyme) [Mycobacterium tuberculosis]; 4-[4-[(5-bromo-2,4-dioxo-3,4-dihydropyrimidin-1(2H)-yl)methyl]phenyl]butanamide (not inhibitory up to 2 mM, inhibitory to Mycobacterium tuberculosis enzyme) [Homo sapiens]; 4-[4-[(5-bromo-2,4-dioxo-3,4-dihydropyrimidin-1(2H)-yl)methyl]phenyl]butanamide (comparison with inhibition of human enzyme) [Mycobacterium tuberculosis]; 4-[4-[(5-bromo-2,4-dioxo-3,4-dihydropyrimidin-1(2H)-yl)methyl]phenyl]butanoic acid (comparison with inhibition of Mycobacterium tuberculosis enzyme) [Homo sapiens]; 4-[4-[(5-bromo-2,4-dioxo-3,4-dihydropyrimidin-1(2H)-yl)methyl]phenyl]butanoic acid (comparison with inhibition of human enzyme) [Mycobacterium tuberculosis]; 4-[4-[(5-chloro-2,4-dioxo-3,4-dihydropyrimidin-1(2H)-yl)methyl]phenyl]butanamide (not inhibitory up to 2 mM, inhibitory to Mycobacterium tuberculosis enzyme) [Homo sapiens]; 4-[4-[(5-chloro-2,4-dioxo-3,4-dihydropyrimidin-1(2H)-yl)methyl]phenyl]butanamide (comparison with inhibition of human enzyme) [Mycobacterium tuberculosis]; 4-[4-[(5-chloro-2,4-dioxo-3,4-dihydropyrimidin-1(2H)-yl)methyl]phenyl]butanoic acid (comparison with inhibition of Mycobacterium tuberculosis enzyme) [Homo sapiens]; 4-[4-[(5-chloro-2,4-dioxo-3,4-dihydropyrimidin-1(2H)-yl)methyl]phenyl]butanoic acid (comparison with inhibition of human enzyme) [Mycobacterium tuberculosis]; 4-[4-[(5-methyl-2,4-dioxo-3,4-dihydropyrimidin-1(2H)-yl)methyl]phenyl]butanoic acid (comparison with inhibition of human enzyme) [Mycobacterium tuberculosis]; 5-[4-[(5-bromo-2,4-dioxo-3,4-dihydropyrimidin-1(2H)-yl)methyl]phenyl]pentanoic acid (comparison with inhibition of human enzyme) [Mycobacterium tuberculosis]; 5-[4-[(5-chloro-2,4-dioxo-3,4-dihydropyrimidin-1(2H)-yl)methyl]phenyl]pentanoic acid (comparison with inhibition of Mycobacterium tuberculosis enzyme) [Homo sapiens]; 5-[4-[(5-chloro-2,4-dioxo-3,4-dihydropyrimidin-1(2H)-yl)methyl]phenyl]pentanoic acid (comparison with inhibition of human enzyme) [Mycobacterium tuberculosis]; 6-[4-[(5-bromo-2,4-dioxo-3,4-dihydropyrimidin-1(2H)-yl)methyl]phenyl]hexanamide (comparison with inhibition of human enzyme) [Mycobacterium tuberculosis]; 6-[4-[(5-chloro-2,4-dioxo-3,4-dihydropyrimidin-1(2H)-yl)methyl]phenyl]hexanamide (comparison with inhibition of human enzyme) [Mycobacterium tuberculosis]; 6-[4-[(5-methyl-2,4-dioxo-3,4-dihydropyrimidin-1(2H)-yl)methyl]phenyl]hexanamide (comparison with inhibition of human enzyme) [Mycobacterium tuberculosis]
Ki: 0.0065 mM for 4-[4-[(5-chloro-2,4-dioxo-3,4-dihydropyrimidin-1(2H)-yl)methyl]phenyl]butanoic acid [Mycobacterium tuberculosis]; 0.01 mM for 4-[4-[(5-bromo-2,4-dioxo-3,4-dihydropyrimidin-1(2H)-yl)methyl]phenyl]butanoic acid [Mycobacterium tuberculosis]; 0.013 mM for 4-[4-[(5-methyl-2,4-dioxo-3,4-dihydropyrimidin-1(2H)-yl)methyl]phenyl]butanoic acid [Mycobacterium tuberculosis]; 0.016 mM for 5-[4-[(5-chloro-2,4-dioxo-3,4-dihydropyrimidin-1(2H)-yl)methyl]phenyl]pentanoic acid [Mycobacterium tuberculosis]; 0.0195 mM for 6-[4-[(5-bromo-2,4-dioxo-3,4-dihydropyrimidin-1(2H)-yl)methyl]phenyl]hexanamide [Mycobacterium tuberculosis]; 0.026 mM for 6-[4-[(5-chloro-2,4-dioxo-3,4-dihydropyrimidin-1(2H)-yl)methyl]phenyl]hexanamide [Mycobacterium tuberculosis]; 0.0265 mM for 6-[4-[(5-methyl-2,4-dioxo-3,4-dihydropyrimidin-1(2H)-yl)methyl]phenyl]hexanamide [Mycobacterium tuberculosis]; 0.038 mM for 1-(4-bromobenzyl)-5-methylpyrimidine-2,4(1H,3H)-dione [Mycobacterium tuberculosis]; 0.038 mM for 5-[4-[(5-bromo-2,4-dioxo-3,4-dihydropyrimidin-1(2H)-yl)methyl]phenyl]pentanoic acid [Mycobacterium tuberculosis]; 0.039 mM for (3E)-4-[4-[(5-methyl-2,4-dioxo-3,4-dihydropyrimidin-1(2H)-yl)methyl]phenyl]but-3-enoic acid [Mycobacterium tuberculosis]; 0.039 mM for 4-[4-[(5-bromo-2,4-dioxo-3,4-dihydropyrimidin-1(2H)-yl)methyl]phenyl]butanamide [Mycobacterium tuberculosis]; 0.039 mM for 4-[4-[(5-chloro-2,4-dioxo-3,4-dihydropyrimidin-1(2H)-yl)methyl]phenyl]butanamide [Mycobacterium tuberculosis]; 0.122 mM for 5-[4-[(5-chloro-2,4-dioxo-3,4-dihydropyrimidin-1(2H)-yl)methyl]phenyl]pentanoic acid [Homo sapiens]; 0.252 mM for (3E)-4-[4-[(5-methyl-2,4-dioxo-3,4-dihydropyrimidin-1(2H)-yl)methyl]phenyl]but-3-enoic acid [Homo sapiens]; 0.293 mM for 4-[4-[(5-bromo-2,4-dioxo-3,4-dihydropyrimidin-1(2H)-yl)methyl]phenyl]butanoic acid [Homo sapiens]; 0.79 mM for 4-[4-[(5-chloro-2,4-dioxo-3,4-dihydropyrimidin-1(2H)-yl)methyl]phenyl]butanoic acid [Homo sapiens]

Hu, C.M.; Chang, Z.F. Synthetic lethality by lentiviral short hairpin RNA silencing of thymidylate kinase and doxorubicin in colon cancer cells regardless of the p53 status (2008), Cancer Res., 68, 2831-2840.
Organisms: Homo sapiens
Source tissue: HCT-116 cell
Variants: silencing of expression in p53-/- and in p53+/+ colon cancer cells by lentiviral-based small hairpin RNA results in decrease of the dTTP pool without affecting p53 expression and generating cytotoxicity. Thymidylate kinase knock-down increases doxorubicin sensitivity dramatically in p53-proficient, p53-null HCT-116,and LoVo colon cancer cells. The decrease in the dTTP pool augments the DNA damage response and enhances apoptotic induction after exposure to low-dose doxorubicin, leading to cell death
Application: medicine (silencing of expression in p53-/- and in p53+/+ colon cancer cells by lentiviral-based small hairpin RNA results in decrease of the dTTP pool without affecting p53 expression and generating cytotoxicity. Thymidylate kinase knock-down increases doxorubicin sensitivity dramatically in p53-proficient, p53-null HCT-116,and LoVo colon cancer cells. The decrease in the dTTP pool augments the DNA damage response and enhances apoptotic induction after exposure to low-dose doxorubicin, leading to cell death)

Familiar, O.; Munier-Lehmann, H.; Negri, A.; Gago, F.; Douguet, D.; Rigouts, L.; Hernandez, A.I.; Camarasa, M.J.; Perez-Perez, M.J. Exploring acyclic nucleoside analogues as inhibitors of Mycobacterium tuberculosis thymidylate kinase (2008), ChemMedChem, 3, 1083-1093.
Organisms: Homo sapiens, Mycobacterium tuberculosis
Protein: tmk (P9WKE1) [Mycobacterium tuberculosis]
Substrates and products: ATP + dTMP -> ADP + dTDP [Homo sapiens, Mycobacterium tuberculosis]
Inhibitors (-): (Z)-1-(4-(thymin-1-yl)but-2-enyl)-1H-benzo[c,d]indol-2(1H)one [Mycobacterium tuberculosis]; (Z)-2-(4-(5-bromouracil-1-yl)but-2-enyl)-1H-benzo[d,e] isoquinoline-1,3(2H)-dione [Mycobacterium tuberculosis]; (Z)-2-(4-(thymin-1-yl)but-2-enyl)-1H-benzo[d,e]isoquinoline-1,3(2H)-dione [Mycobacterium tuberculosis]; (Z)-2-(4-(thymin-1-yl)but-2-enyl)-2,3-dihydro-1H-benzo-[d,e]isoquinolin-1-one [Mycobacterium tuberculosis]; (Z)-2-(4-(thymin-1-yl)but-2-enyl)-2H-naphtho[1,8 cd]isothiazole-1,1-dioxide [Mycobacterium tuberculosis]; (Z)-2-(4-(thymin-1-yl)but-2-enyl)-6-nitrobenzo[c,d]indol-2(1H)one [Mycobacterium tuberculosis]; acyclic nucleoside analogues (Z)-2-(4-(thymin-1-yl)but-2-enyl)-1H-benzo[d,e]isoquinoline-1,3(2H)-dione and (Z)-2-(4-(thymin-1-yl)but-2-enyl)-2,3-dihydro-1H-benzo-[d,e]isoquinolin-1-one are not inhibitory up to 0.02 mM [Homo sapiens]; thymidine [Mycobacterium tuberculosis]
Ki: 0.00027 mM for (Z)-2-(4-(thymin-1-yl)but-2-enyl)-2H-naphtho[1,8 cd]isothiazole-1,1-dioxide (pH 7.4) [Mycobacterium tuberculosis]; 0.00042 mM for (Z)-1-(4-(thymin-1-yl)but-2-enyl)-1H-benzo[c,d]indol-2(1H)one (pH 7.4) [Mycobacterium tuberculosis]; 0.00075 mM for (Z)-2-(4-(thymin-1-yl)but-2-enyl)-6-nitrobenzo[c,d]indol-2(1H)one (pH 7.4) [Mycobacterium tuberculosis]; 0.0011 mM for (Z)-2-(4-(5-bromouracil-1-yl)but-2-enyl)-1H-benzo[d,e] isoquinoline-1,3(2H)-dione (pH 7.4) [Mycobacterium tuberculosis]; 0.0014 mM for (Z)-2-(4-(thymin-1-yl)but-2-enyl)-2,3-dihydro-1H-benzo-[d,e]isoquinolin-1-one (pH 7.4) [Mycobacterium tuberculosis]; 0.0019 mM for (Z)-2-(4-(thymin-1-yl)but-2-enyl)-1H-benzo[d,e]isoquinoline-1,3(2H)-dione (pH 7.4) [Mycobacterium tuberculosis]; 0.027 mM for thymidine (pH 7.4) [Mycobacterium tuberculosis]
KM: 0.0045 mM for dTMP [Homo sapiens, Mycobacterium tuberculosis]
Crystal structure: molecular dynamics simulation of interaction with acyclic nucleoside analogue inhibitors. Key interaction of residue R95 and the distal substituent [Homo sapiens, Mycobacterium tuberculosis]

Collins, C.M.; Olstad, K.; Sterud, E.; Jones, C.S.; Noble, L.R.; Mo, T.A.; Cunningham, C.O. Isolation of a novel fish thymidylate kinase gene, upregulated in Atlantic salmon (Salmo salar L.) following infection with the monogenean parasite Gyrodactylus salaris (2007), Fish Shellfish Immunol., 23, 793-807.
Organisms: Salmo salar
Source tissue: blood upregulation following infection with parasite Gyrodactylus salaris

Chen, Y.L.; Lin, D.W.; Chang, Z.F. Identification of a putative human mitochondrial thymidine monophosphate kinase associated with monocytic/macrophage terminal differentiation (2008), Genes Cells, 13, 679-689.
Organisms: Homo sapiens
Localisation: mitochondrion (isoform TMPK2, mitochondrial import sequence at its N-terminus and mitochondrial localization of Green Fluorescent Protein fusion protein)
Source tissue: monocyte (upregulation in monocyte/macrophage differentiating cells); expression in several tissues and erythroblastoma cell lines
Variants: expression as fusion protein with Green Fluorescent Protein in HeLa cell, mitochondrial localization. Over-expression of TMPK2 increases the steady-state level of cellular dTTP and promotes the conversion of radioactive labeled-thymidine and -dTMP to dTDP and dTTP in mitochondria
Cloning: expression as fusion protein with Green Fluorescent Protein in HeLa cell

Kandeel, M.; Kitade, Y. Molecular characterization, heterologous expression and kinetic analysis of recombinant Plasmodium falciparum thymidylate kinase (2008), J. Biochem., 144, 245-250.
Organisms: Plasmodium falciparum
Substrates and products: ATP + dGMP -> ADP + dGDP (86% of the activity with dTMP); ATP + dIMP -> ADP + dIDP (15% of the activity with dTMP); ATP + dTMP -> ADP + dTDP; ATP + dUMP -> ADP + dUDP (43% of the activity with dTMP); ATP + GMP -> ADP + GDP (1.5% of the activity with dTMP); dATP + dTMP -> dADP + dTDP (dATP, 64% of the activity with ATP)
Inhibitors (-): dAMP (5 mM, about 15% inhibition); dUMP (5 mM, about 15% inhibition); EDTA (4 mM, 80% loss of activity); not inhibitory: 2-mercaptoethanol up to 5 mM, AMP, CMP, dCMP, GMP and dGMP and; UMP (5 mM, about 15% inhibition)
KM: 0.022 mM for dTMP (pH 7.2, 30°C); 0.03 mM for dGMP (pH 7.2, 30°C); 0.577 mM for dIMP (pH 7.2, 30°C); 0.78 mM for dUMP (pH 7.2, 30°C)
kcat: 0.44 s-1 for dIMP (pH 7.2, 30°C); 2.9 s-1 for dGMP (pH 7.2, 30°C); 3.4 s-1 for dTMP (pH 7.2, 30°C); 4.1 s-1 for dUMP (pH 7.2, 30°C)
Specific activity: 2.2 µmol/min/mg (substrate dIMP, pH 7.2, 30°C); 6.5 µmol/min/mg (substrate dUMP, pH 7.2, 30°C); 13 µmol/min/mg (substrate dGMP, pH 7.2, 30°C); 15 µmol/min/mg (substrate dTMP, pH 7.2, 30°C)
pH range: 6 (marked drop in activity below); 7-9
Thermal stability: 60 °C (10 min, 30% residual activity); 65 °C (10 min, complete loss of activity)
Storage: -20°C, 2 months, no loss of activity
Cloning: expression in Escherichia coli

Lavie, A.; Su, Y.; Ghassemi, M.; Novak, R.M.; Caffrey, M.; Sekulic, N.; Monnerjahn, C.; Konrad, M.; Cook, J.L. Restoration of the antiviral activity of 3'-azido-3'-deoxythymidine (AZT) against AZT-resistant human immunodeficiency virus by delivery of engineered thymidylate kinase to T cells (2008), J. Gen. Virol., 89, 1672-1679.
Organisms: Escherichia coli, Homo sapiens
Substrates and products: ATP + 3'-azido-3'-deoxythymidine 5'-monophosphate -> ADP + 3'-azido-3'-deoxythymidine 5'-diphosphate (i.e. AZT) [Homo sapiens]; ATP + dTMP -> ADP + dTDP [Homo sapiens]
kcat: 0.003 s-1 for 3'-azido-3'-deoxythymidine 5'-monophosphate (wild-type enzyme fused to the protein transduction domain of Tat) [Homo sapiens]; 0.012 s-1 for 3'-azido-3'-deoxythymidine 5'-monophosphate (wild-type) [Homo sapiens]; 0.14 s-1 for dTMP (mutant F105Y fused to the protein transduction domain of Tat) [Homo sapiens]; 0.17 s-1 for dTMP (mutant F105Y) [Homo sapiens]; 0.17 s-1 for 3'-azido-3'-deoxythymidine 5'-monophosphate (mutant F105Y fused to the protein transduction domain of Tat) [Homo sapiens]; 0.27 s-1 for 3'-azido-3'-deoxythymidine 5'-monophosphate (mutant F105Y) [Homo sapiens]; 0.73 s-1 for dTMP (wild-type) [Homo sapiens]; 0.76 s-1 for dTMP (wild-type enzyme fused to the protein transduction domain of Tat) [Homo sapiens]; 0.83 s-1 for dTMP (mutant carrying a substitution of the LID domain in human enzyme by the Escherichia coli LID sequence and mutation of the P-loop Arg residue to Gly and fused to the protein transduction domain of Tat) [Homo sapiens]; 1.1 s-1 for dTMP (mutant carrying a substitution of the LID domain in human enzyme by the Escherichia coli LID sequence and mutation of the P-loop Arg residue to Gly) [Homo sapiens]; 1.5 s-1 for 3'-azido-3'-deoxythymidine 5'-monophosphate (mutant carrying a substitution of the LID domain in human enzyme by the Escherichia coli LID sequence and mutation of the P-loop Arg residue to Gly and fused to the protein transduction domain of Tat) [Homo sapiens]; 1.7 s-1 for 3'-azido-3'-deoxythymidine 5'-monophosphate (mutant carrying a substitution of the LID domain in human enzyme by the Escherichia coli LID sequence and mutation of the P-loop Arg residue to Gly) [Homo sapiens]
Variants: F105Y (increase in activity and preferential specificity towards 3'-azido-3'-deoxythymidine 5'-monophosphate) [Homo sapiens]; introduction of an engineered, highly active dTMP kinase into T cells for more efficient conversion of the 3'-azido-3'-deoxythymidine prodrug to its diphosphorylated form and blocking replication of formerly 3'-azido-3'-deoxythymidine resistant HIV. Substitution of the LID domain in human enzyme by the Escherichia coli LID sequence and mutation of the P-loop Arg residue to Gly results in 100fold higher rate of 3'-azido-3'-deoxythymidine monophosphate phosphorylation than the native form. Link of mutant enzymes to the protein transduction domain of Tat for direct cell delivery [Escherichia coli, Homo sapiens]
Application: medicine (introduction of an engineered, highly active dTMP kinase into T cells for more efficient conversion of the 3'-azido-3'-deoxythymidine prodrug to its diphosphorylated form and blocking replication of formerly 3'-azido-3'-deoxythymidine resistant HIV. Combined treatment of HIV-infected T-cells with 3'-azido-3'-deoxythymidine and the engineered thymidylate kinases restores 3'-azido-3'-deoxythymidine-induced repression of viral production) [Escherichia coli, Homo sapiens]

Van Daele, I.; Munier-Lehmann, H.; Froeyen, M.; Balzarini, J.; Van Calenbergh, S. Rational design of 5-thiourea-substituted alpha-thymidine analogues as thymidine monophosphate kinase inhibitors capable of inhibiting mycobacterial growth (2007), J. Med. Chem., 50, 5281-5292.
Organisms: Homo sapiens, Mycobacterium tuberculosis
Protein: tmk (P9WKE1) [Mycobacterium tuberculosis]
Inhibitors (-): 1-(3,4-dichlorophenyl)-3-[[(2R,3S,5S)-3-hydroxy-5-(5-methyl-2,4-dioxo-3,4-dihydropyrimidin-1(2H)-yl)tetrahydrofuran-2-yl]methyl]thiourea (comparison with inhibition of Mycobacterium tuberculosis enzyme) [Homo sapiens]; 1-(3,4-dichlorophenyl)-3-[[(2R,3S,5S)-3-hydroxy-5-(5-methyl-2,4-dioxo-3,4-dihydropyrimidin-1(2H)-yl)tetrahydrofuran-2-yl]methyl]thiourea (comparison with inhibition of human enzyme) [Mycobacterium tuberculosis]; 1-(3,4-dichlorophenyl)-3-[[(2S,3R,5R)-2-(hydroxymethyl)-5-(5-methyl-2,4-dioxo-3,4-dihydropyrimidin-1(2H)-yl)tetrahydrofuran-3-yl]methyl]thiourea (comparison with inhibition of human enzyme) [Mycobacterium tuberculosis]; 1-(3-chloro-4-trifluoromethylphenyl)-3-[[(2S,3R,5R)-2-(hydroxymethyl)-5-(5-methyl-2,4-dioxo-3,4-dihydropyrimidin-1(2H)-yl)tetrahydrofuran-3-yl]methyl]thiourea (comparison with inhibition of Mycobacterium tuberculosis enzyme) [Homo sapiens]; 1-(3-chloro-4-trifluoromethylphenyl)-3-[[(2S,3R,5R)-2-(hydroxymethyl)-5-(5-methyl-2,4-dioxo-3,4-dihydropyrimidin-1(2H)-yl)tetrahydrofuran-3-yl]methyl]thiourea (comparison with inhibition of human enzyme) [Mycobacterium tuberculosis]; 1-(4-benzyloxyphenyl)-3-[[(2S,3R,5R)-2-(hydroxymethyl)-5-(5-methyl-2,4-dioxo-3,4-dihydropyrimidin-1(2H)-yl)tetrahydrofuran-3-yl]methyl]thiourea (comparison with inhibition of human enzyme) [Mycobacterium tuberculosis]; 1-(4-chlorophenyl)-3-[[(2R,3S,5S)-3-hydroxy-5-(5-methyl-2,4-dioxo-3,4-dihydropyrimidin-1(2H)-yl)tetrahydrofuran-2-yl]methyl]thiourea (comparison with inhibition of Mycobacterium tuberculosis enzyme) [Homo sapiens]; 1-(4-chlorophenyl)-3-[[(2R,3S,5S)-3-hydroxy-5-(5-methyl-2,4-dioxo-3,4-dihydropyrimidin-1(2H)-yl)tetrahydrofuran-2-yl]methyl]thiourea (comparison with inhibition of human enzyme) [Mycobacterium tuberculosis]; 1-(4-chlorophenyl)-3-[[(2S,3R,5R)-2-(hydroxymethyl)-5-(5-methyl-2,4-dioxo-3,4-dihydropyrimidin-1(2H)-yl)tetrahydrofuran-3-yl]methyl]thiourea (comparison with inhibition of human enzyme) [Mycobacterium tuberculosis]; 1-[4-chloro-3-(trifluoromethyl)phenyl]-3-[[(2R,3S,5S)-3-hydroxy-5-(5-methyl-2,4-dioxo-3,4-dihydropyrimidin-1(2H)-yl)tetrahydrofuran-2-yl]methyl]thiourea (comparison with inhibition of Mycobacterium tuberculosis enzyme) [Homo sapiens]; 1-[4-chloro-3-(trifluoromethyl)phenyl]-3-[[(2R,3S,5S)-3-hydroxy-5-(5-methyl-2,4-dioxo-3,4-dihydropyrimidin-1(2H)-yl)tetrahydrofuran-2-yl]methyl]thiourea (comparison with inhibition of human enzyme) [Mycobacterium tuberculosis]; N-(3,4-dichlorophenyl)-N'-(5'-deoxy-alpha-D-thymidin-5'-yl)-urea (comparison with inhibition of Mycobacterium tuberculosis enzyme) [Homo sapiens]; N-(3,4-dichlorophenyl)-N'-(5'-deoxy-alpha-D-thymidin-5'-yl)-urea (comparison with inhibition of human enzyme) [Mycobacterium tuberculosis]; N-(5'-deoxy-alpha-D-thymidin-5'-yl)-N'-(3,4-dichlorophenylethyl)thiourea (comparison with inhibition of Mycobacterium tuberculosis enzyme) [Homo sapiens]; N-(5'-deoxy-alpha-D-thymidin-5'-yl)-N'-(3,4-dichlorophenylethyl)thiourea (comparison with inhibition of human enzyme) [Mycobacterium tuberculosis]; N-(5'-deoxy-alpha-D-thymidin-5'-yl)-N'-(3-trifluoromethyl-4-chlorobenzyl)thiourea (comparison with inhibition of Mycobacterium tuberculosis enzyme) [Homo sapiens]; N-(5'-deoxy-alpha-D-thymidin-5'-yl)-N'-(3-trifluoromethyl-4-chlorobenzyl)thiourea (comparison with inhibition of human enzyme) [Mycobacterium tuberculosis]; N-(5'-deoxy-alpha-D-thymidin-5'-yl)-N'-(4-chloro-3-(trifluoromethyl)phenylethyl)urea (comparison with inhibition of Mycobacterium tuberculosis enzyme) [Homo sapiens]; N-(5'-deoxy-alpha-D-thymidin-5'-yl)-N'-(4-chloro-3-(trifluoromethyl)phenylethyl)urea (comparison with inhibition of human enzyme) [Mycobacterium tuberculosis]
Ki: 0.0006 mM for 1-[4-chloro-3-(trifluoromethyl)phenyl]-3-[[(2R,3S,5S)-3-hydroxy-5-(5-methyl-2,4-dioxo-3,4-dihydropyrimidin-1(2H)-yl)tetrahydrofuran-2-yl]methyl]thiourea (pH 7.4) [Mycobacterium tuberculosis]; 0.001 mM for 1-(3,4-dichlorophenyl)-3-[[(2R,3S,5S)-3-hydroxy-5-(5-methyl-2,4-dioxo-3,4-dihydropyrimidin-1(2H)-yl)tetrahydrofuran-2-yl]methyl]thiourea (pH 7.4) [Mycobacterium tuberculosis]; 0.0011 mM for N-(3,4-dichlorophenyl)-N'-(5'-deoxy-alpha-D-thymidin-5'-yl)-urea (pH 7.4) [Mycobacterium tuberculosis]; 0.0019 mM for N-(5'-deoxy-alpha-D-thymidin-5'-yl)-N'-(4-chloro-3-(trifluoromethyl)phenylethyl)urea (pH 7.4) [Mycobacterium tuberculosis]; 0.0022 mM for N-(5'-deoxy-alpha-D-thymidin-5'-yl)-N'-(3,4-dichlorophenylethyl)thiourea (pH 7.4) [Mycobacterium tuberculosis]; 0.0026 mM for N-(5'-deoxy-alpha-D-thymidin-5'-yl)-N'-(3-trifluoromethyl-4-chlorobenzyl)thiourea (pH 7.4) [Mycobacterium tuberculosis]; 0.0032 mM for 1-(4-chlorophenyl)-3-[[(2R,3S,5S)-3-hydroxy-5-(5-methyl-2,4-dioxo-3,4-dihydropyrimidin-1(2H)-yl)tetrahydrofuran-2-yl]methyl]thiourea (pH 7.4) [Mycobacterium tuberculosis]; 0.005 mM for 1-(3-chloro-4-trifluoromethylphenyl)-3-[[(2S,3R,5R)-2-(hydroxymethyl)-5-(5-methyl-2,4-dioxo-3,4-dihydropyrimidin-1(2H)-yl)tetrahydrofuran-3-yl]methyl]thiourea (pH 7.4) [Mycobacterium tuberculosis]; 0.0072 mM for 1-(3,4-dichlorophenyl)-3-[[(2S,3R,5R)-2-(hydroxymethyl)-5-(5-methyl-2,4-dioxo-3,4-dihydropyrimidin-1(2H)-yl)tetrahydrofuran-3-yl]methyl]thiourea (pH 7.4) [Mycobacterium tuberculosis]; 0.0116 mM for N-(3,4-dichlorophenyl)-N'-(5'-deoxy-alpha-D-thymidin-5'-yl)-urea (pH 7.4) [Homo sapiens]; 0.012 mM for 1-(4-benzyloxyphenyl)-3-[[(2S,3R,5R)-2-(hydroxymethyl)-5-(5-methyl-2,4-dioxo-3,4-dihydropyrimidin-1(2H)-yl)tetrahydrofuran-3-yl]methyl]thiourea (pH 7.4) [Mycobacterium tuberculosis]; 0.021 mM for 1-(4-chlorophenyl)-3-[[(2S,3R,5R)-2-(hydroxymethyl)-5-(5-methyl-2,4-dioxo-3,4-dihydropyrimidin-1(2H)-yl)tetrahydrofuran-3-yl]methyl]thiourea (pH 7.4) [Mycobacterium tuberculosis]; 0.05 mM for N-(5'-deoxy-alpha-D-thymidin-5'-yl)-N'-(3-trifluoromethyl-4-chlorobenzyl)thiourea (pH 7.4) [Homo sapiens]; 0.079 mM for N-(5'-deoxy-alpha-D-thymidin-5'-yl)-N'-(3,4-dichlorophenylethyl)thiourea (pH 7.4) [Homo sapiens]; 0.166 mM for N-(5'-deoxy-alpha-D-thymidin-5'-yl)-N'-(4-chloro-3-(trifluoromethyl)phenylethyl)urea (pH 7.4) [Homo sapiens]; 0.274 mM for 1-(3,4-dichlorophenyl)-3-[[(2R,3S,5S)-3-hydroxy-5-(5-methyl-2,4-dioxo-3,4-dihydropyrimidin-1(2H)-yl)tetrahydrofuran-2-yl]methyl]thiourea (pH 7.4) [Homo sapiens]; 0.362 mM for 1-[4-chloro-3-(trifluoromethyl)phenyl]-3-[[(2R,3S,5S)-3-hydroxy-5-(5-methyl-2,4-dioxo-3,4-dihydropyrimidin-1(2H)-yl)tetrahydrofuran-2-yl]methyl]thiourea (pH 7.4) [Homo sapiens]; 1 mM for 1-(4-chlorophenyl)-3-[[(2R,3S,5S)-3-hydroxy-5-(5-methyl-2,4-dioxo-3,4-dihydropyrimidin-1(2H)-yl)tetrahydrofuran-2-yl]methyl]thiourea (pH 7.4) [Homo sapiens]; 1 mM for 1-(3-chloro-4-trifluoromethylphenyl)-3-[[(2S,3R,5R)-2-(hydroxymethyl)-5-(5-methyl-2,4-dioxo-3,4-dihydropyrimidin-1(2H)-yl)tetrahydrofuran-3-yl]methyl]thiourea (pH 7.4) [Homo sapiens]

Sato, T.; Neschadim, A.; Konrad, M.; Fowler, D.H.; Lavie, A.; Medin, J.A. Engineered human tmpk/AZT as a novel enzyme/prodrug axis for suicide gene therapy (2007), Mol. Ther., 15, 962-970.
Organisms: Homo sapiens
Variants: engineering of enzyme/prodrug combinations for selectively inducing apoptosis in lentiviral vector-transduced cells, based on designed variants of human thymidylate kinase that effectively phosphorylate 3'-azido-3'-deoxythymidine. Recombinant lentiviral vector constructs contain either mutant F105Y of human thymidylate kinase or mutant R16G that additionally displays an exchange of 11 amino acids residues of wild-type with 13 residues from the Escherichia coli orthologue. In addition, they contain human CD19 lacking its cytoplasmic tail
Application: medicine (enzyme/prodrug combination for selectively inducing apoptosis in lentiviral vector-transduced cells, based on designed variants of human thymidylate kinase that effectively phosphorylate 3'-azido-3'-deoxythymidine. Mechanism involves apoptosis induction via disruption of the inner membrane potential and activation of caspase-3. Low-dose 3'-azido-3'-deoxythymidine administration to non-obese diabetic/severe combined immunodeficiency mice injected with the engineered cells suppresses tumor growth)

Byun, Y.; Vogel, S.R.; Phipps, A.J.; Carnrot, C.; Eriksson, S.; Tiwari, R.; Tjarks, W. Synthesis and Biological Evaluation of Inhibitors of Thymidine Monophosphate Kinase from Bacillus anthracis (2008), Nucleosides Nucleotides Nucleic Acids, 27, 244-260.
Organisms: Bacillus anthracis
Inhibitors (-): 5'-deoxy-5'-[2-(methylsulfonyl)benzenesulfonylamido]thymidine (91% inhibition); 5'-deoxy-5'-[4-(4-fluorophenyl)-(1,2,3)triazol-1-yl]thymidine (87% inhibition of enzyme activity, inhibition of Bacillus anthracis Sterne growth); 5'-deoxy-5'-[4-(methylsulfonyl)benzenesulfonylamido]thymidine (94% inhibition); 5'-deoxy-5'-[[2-(methylthio)anilinothiocarbonyl]amino]thymidine (84% inhibition); 5'-deoxy-5'-[[3-(methylthio)anilinothiocarbonyl]amino]thymidine (69% inhibition of enzyme activity, inhibition of Bacillus anthracis Sterne growth)